Organism: Arabidopsis thaliana
Category: Metabolite Pathway / Metabolic

Summary
The degradation of L-leucine starts either in the mitochondria, the cytosol or the chloroplast. L-leucine reacts with 2-oxoglutarate through a branch-chain amino acid aminotransferase resulting in the release of ketoleucine and glutamate. Ketoleucine reacts with coenzyme a through a NAD dependent branched chain keto-acid dehydrogenase complex resulting in the release of NADH, carbon dioxide and isovaleryl-CoA. Isovaleryl-CoA reacts with an oxidized electron flavoprotein resulting in the release of a reduced flavoprotein and a methylcrotonyl-CoA. The latter reacts with ATP and hydrogen carbonate through a 3-methylcrotonyl-CoA carboxylase resulting in the release of phosphate, ADP, hydrogen ion and 3-methylglutaconyl-CoA. The latter compound reacts with water through a methylglutaconyl-CoA hydratase resulting in the release of hydroxy-3-methylglutaryl-CoA. The latter reacts with a hydroxymethylglutaryl-CoA lyase resulting in the release of acetyl-CoA and acetoacetate.

Reactions
1. Oxoglutaric acid + L-Leucine => L-Glutamic acid + Ketoleucine; catalyst: Branched-chain-amino-acid aminotransferase 1, mitochondrial (BCAT-1)
2. Coenzyme A + NAD + Ketoleucine => NADH + Isovaleryl-CoA + Carbon dioxide; catalyst: branched-chain keto-acid dehydrogenase complex (LPD2, AT5G09300, DIN4, BCE2)
3. Isovaleryl-CoA + Oxidized flavoprotein => 3-Methylcrotonyl-CoA + Reduced flavoprotein
4. 3-Methylcrotonyl-CoA + Hydrogen carbonate + Adenosine triphosphate => Adenosine diphosphate + Hydrogen Ion + Phosphate + 3-Methylglutaconyl-CoA; catalyst: Methylcrotonoyl-CoA carboxylase subunit alpha, mitochondrial (MCCA, MCCB); EC 6.4.1.4
5. Water + 3-Methylglutaconyl-CoA => 3-Hydroxy-3-methylglutaryl-CoA; catalyst: Probable enoyl-CoA hydratase 2, mitochondrial (AT4G16800); EC 4.2.1.17
6. 3-Hydroxy-3-methylglutaryl-CoA => Acetoacetic acid + Acetyl-CoA; catalyst: Hydroxymethylglutaryl-CoA lyase, mitochondrial (AT2G26800); EC 4.1.3.4
7. Oxoglutaric acid + L-Leucine => L-Glutamic acid + Ketoleucine; catalyst: Branched-chain-amino-acid aminotransferase 3, chloroplastic (BCAT3); EC 2.6.1.42,2.6.1.88
8. Oxoglutaric acid + L-Leucine => L-Glutamic acid + Ketoleucine; catalyst: Branched-chain-amino-acid aminotransferase 2, chloroplastic (BCAT-2); EC 2.6.1.42
9. Oxoglutaric acid + L-Leucine => L-Glutamic acid + Ketoleucine; catalyst: Branched-chain-amino-acid aminotransferase 5, chloroplastic (ATBCAT-5); EC 2.6.1.42

Proteins
Hydroxymethylglutaryl-CoA lyase, mitochondrial (AT2G26800, O81027); Methylcrotonoyl-CoA carboxylase subunit alpha, mitochondrial (MCCA, Q42523); Branched-chain-amino-acid aminotransferase 5, chloroplastic (ATBCAT-5, Q9FYA6); Probable enoyl-CoA hydratase 2, mitochondrial (AT4G16800, F4JML5); Methylcrotonoyl-CoA carboxylase beta chain, mitochondrial (MCCB, Q9LDD8); Branched-chain-amino-acid aminotransferase 3, chloroplastic (BCAT3, Q9M401); Branched-chain-amino-acid aminotransferase 2, chloroplastic (BCAT-2, Q9M439); Dihydrolipoyl dehydrogenase 2, mitochondrial (LPD2, Q9M5K2); Lipoamide acyltransferase component of branched-chain alpha-keto acid dehydrogenase complex, mitochondrial (BCE2, Q9M7Z1); 2-oxoisovalerate dehydrogenase subunit beta 2, mitochondrial (DIN4, Q9LDY2); 2-oxoisovalerate dehydrogenase subunit alpha 2, mitochondrial (AT5G09300, Q84JL2); Branched-chain-amino-acid aminotransferase 1, mitochondrial (BCAT-1, Q93Y32); Reduced flavoprotein; Oxidized flavoprotein

Metabolites
3-Hydroxy-3-methylglutaryl-CoA; 3-Methylcrotonyl-CoA; 3-Methylglutaconyl-CoA; Acetoacetic acid; Acetyl-CoA; Adenosine diphosphate; Adenosine triphosphate; Carbon dioxide; Coenzyme A; Hydrogen Ion; Hydrogen carbonate; Isovaleryl-CoA; Ketoleucine; L-Glutamic acid; L-Leucine; NAD; NADH; Oxoglutaric acid; Phosphate; Water

References
PMID 22303262, PMID 12068099, PMID 10681595, PMID 15821880, PMID 14764908, PMID 12068107, PMID 23961884, PMID 11402190, PMID 16923016, PMID 18162591, PMID 11598235, PMID 16415216, PMID 17056707, PMID 11130712, PMID 27862469

Pathway: Leucine Degradation (SMP0002433, PW002541)